Reaction class: C0-C6a:*-C1c:O0+O0-O6a+O6a
KEGG reaction class RC02801 (atom-type changes at the reaction centre, the different atoms and the matched atoms)

Substrate-product pairs
- CO2 / Isocitrate

Reactions
- Isocitrate + NADP+ <=> 2-Oxoglutarate + CO2 + NADPH + H+ (R00267)

Pathways
- Other carbon fixation pathways (rn00720)

Orthologs
- isocitrate dehydrogenase [EC:1.1.1.42] (K00031)
